Caption: Comparison of salicylic acid (SA) biosynthetic pathways in different plant speciesIn Brassicaceae, such as Arabidopsis thaliana (left), SA is primarily synthesized via the isochorismate synthase (ICS) pathway, shown with thick black arrows. Plastid-localized ICS1 converts chorismate into isochorismate, which is exported to the cytosol by the transporter EDS5 (Enhanced Disease Susceptibility 5). The amidotransferase PBS3 (AvrPphB Susceptible 3) conjugates glutamate (Glu) to isochorismate, forming isochorismate-9-Glu (IC-9-Glu). The spontaneous breakdown of IC-9-Glu yields SA, a process enhanced by EPS1 (Enhanced Pseudomonas Susceptibility 1). A small fraction of SA may also be formed through the direct chemical decomposition of isochorismate to SA. In Nicotiana benthamiana, rice (Oryza sativa), and likely most other seed plants outside the Brassicaceae family (right), SA is primarily synthesized via a newly identified Phe-derived pathway, indicated by thick arrows. This pathway begins with the PAL-catalyzed conversion of Phe to t-CA. Subsequent β-oxidation in the peroxisome converts t-CA to benzoyl-coenzyme A (benzoyl-CoA) through several steps, shown in gray. SA is then synthesized through three key steps from benzoyl-CoA, highlighted in red: (1) BEBT (benzoyl-CoA:benzyl alcohol benzoyltransferase)/OSD2 (O. sativa SA-deficient 2) catalyzes the formation of benzyl benzoate from benzyl alcohol and benzoyl-CoA in the peroxisome; (2) endoplasmic reticulum (ER)-associated BBO (benzyl benzoate oxidase)/benzyl benzoate hydroxylase (BBH)/OSD3 hydroxylates benzyl benzoate to benzyl salicylate; and (3) BSH (benzyl salicylate hydrolase)/benzyl salicylate esterase (BSE)/OSD4 converts benzyl salicylate to SA in the cytosol. Additional β-oxidation enzymes include CNL (cinnamoyl-CoA ligase)/OSD1, CHD (cinnamoyl-CoA hydratase/dehydrogenase), and KAT (ketoacyl-CoA thiolase). As noted above, a small fraction of SA may be formed by the direct chemical decomposition of ICS-derived isochorismate to SA
Paper: Hidden route to salicylic acid has finally been uncovered. Lei Tian, et al. Plant Commun. 2025 Oct 13;6(10). PMC12546450, F1
Pathway figure: Comparison of salicylic acid (SA) biosynthetic pathways in different plant speciesIn Brassicaceae, such as Arabidopsis thaliana (left), SA is primarily synthesized via the isochorismate synthase (ICS) pathway, shown with thick black arrows
